Nervous system development enabled by pcgf5a Drer
Organism: Danio rerio
Type: Gene Ontology causal activity model

Activities:
1. activity of pcgf5a [mutant phenotype: PMID 38533065]
   is causally upstream of or within nervous system development [mutant phenotype: PMID 38533065]

Gene products: pcgf5a